ModelSEED biochemistry: EC 2.4.1 (part 14 of 14)

1594 reactions.

UDP-glucose:beta-D-gentiobiosylcrocetin 8'-O-D-glucosyltransferase (rxn16603): UDP-glucose + beta-D-Gentiobiosyl crocetin <=> UDP + trans-Crocetin (beta-D-glucosyl) (beta-D-gentibiosyl) ester. EC 2.4.1.271; dG'0 2.7 +/- 0.7 kcal/mol (eQuilibrator); KEGG R09759; MetaCyc RXN-8475; Rhea 31471, 31472, 31473, 31474; also called UDP-glucose:crocetin 8-O-D-glucosyltransferase; crocetin GTase; crocetin glucosyltransferase; gentiobiosyl crocetin glucosyltransferase
crocetin glucosyltransferase (rxn22722): Crocetin + 4 UDP-GLUCOSE <=> 4 UDP + 2 H+ + Crocin. EC 2.4.1.271; MetaCyc RXN-12262
UDP-glucose:crocetin 8-O-D-glucosyltransferase (rxn24945): Crocetin + UDP-GLUCOSE <=> UDP + beta-D-Glucosyl crocetin. EC 2.4.1.271; dG'0 2.4 +/- 0.6 kcal/mol (eQuilibrator); MetaCyc RXN-8471; also called crocetin GTase; crocetin glucosyltransferase
UDP-glucose:crocetin 8-O-D-glucosyltransferase (rxn24948): beta-D-Glucosyl crocetin + UDP-GLUCOSE <=> UDP + Bis(beta-D-glucosyl) crocetin. EC 2.4.1.271; dG'0 2.0 +/- 0.6 kcal/mol (eQuilibrator); MetaCyc RXN-8473; also called crocetin GTase; crocetin glucosyltransferase
UDP-glucose:crocetin 8-O-D-glucosyltransferase (rxn24951): beta-D-Gentiobiosyl crocetin + UDP-GLUCOSE <=> UDP + trans-Crocetin (beta-D-glucosyl) (beta-D-gentibiosyl) ester. EC 2.4.1.271; dG'0 2.0 +/- 0.6 kcal/mol (eQuilibrator); MetaCyc RXN-8475; also called crocetin GTase; crocetin glucosyltransferase
crocetin glucosyltransferase (rxn37151): 4 UDP-glucose + Crocetin <=> 4 UDP + 2 H+ + Crocin. EC 2.4.1.271; MetaCyc RXN-12262
UDP-galactose:soyasapogenol B 3-O-glucuronide beta-D-galactosyltransferase (rxn16599): UDP-galactose + Soyasapogenol B 3-O-D-glucuronide <=> UDP + H+ + Soyasaponin III. EC 2.4.1.272; dG'0 -0.9 +/- 0.6 kcal/mol (eQuilibrator); KEGG R09753; also called UDP-alpha-D-galactose:soyasapogenol B 3-O-glucuronide beta-D-galactosyltransferase
GmSGT2 (gene name) (rxn22774): UDP-galactose + soyasapogenol B-3-O-beta-glucuronide <=> UDP + H+ + Soyasaponin III. EC 2.4.1.272; dG'0 -0.9 +/- 0.6 kcal/mol (eQuilibrator); MetaCyc RXN-12319; also called UDP-galactose:SBMG-galactosyltransferase; UDP-galactose:soyasapogenol B 3-O-glucuronide beta-D-galactosyltransferase; UGT73P2; soyasapogenol B glucuronide galactosyltransferase
unnamed reaction (rxn41098): soyasapogenol B-3-O-beta-glucuronide + UDP-D-galactopyranose <=> UDP + H+ + Soyasaponin III. EC 2.4.1.272; dG'0 -1.5 +/- 0.5 kcal/mol (eQuilibrator); MetaCyc RXN-12319
UDP-rhamnose:soyasaponin III rhamnosyltransferase (rxn16600): UDP-L-rhamnose + Soyasaponin III <=> UDP + H+ + Soyasaponin I. EC 2.4.1.273; dG'0 -2.1 +/- 0.5 kcal/mol (eQuilibrator); KEGG R09754; MetaCyc RXN-12320; Rhea 31491, 31492, 31493, 31494; also called GmSGT3 (gene name); UGT91H4; soyasaponin III rhamnosyltransferase
UDP-galactose:beta-D-glucosyl-(1<->1)-ceramide beta-1,4-galactosyltransferase (rxn02408): UDP-galactose + Glucocerebroside <=> UDP + H+ + LacCer. EC 2.4.1.274; KEGG R03354, R06276; also called UDP-alpha-D-galactose:beta-D-glucosyl-(1<->1)-ceramide 4-beta-D-galactosyltransferase
UDP-Gal:glucosylceramide beta1->4galactosyltransferase (rxn22401): UDP-galactose + Glucosyl-Cermaides <=> UDP + H+ + Lactosyl-Ceramides. EC 2.4.1.274; MetaCyc RXN-12119; also called 1-4 galactosyltransferase; GalT-2 (misleading); UDP-galactose:beta-D-glucosyl-(1&harr,1)-ceramide beta-1,4-galactosyltransferase; glucosylceramide beta-1,4-galactosyltransferase
unnamed reaction (rxn44259): Glucocerebroside + UDP-D-galactopyranose <=> UDP + H+ + Lactosyl-Ceramides. EC 2.4.1.274; MetaCyc RXN-12119
lactotriaosylceramide beta-1,4-galactosyltransferase (rxn22398): UDP-galactose + N-acetyl-beta-D-galactosaminyl-(1-3)-beta-D-galactosyl-(1-4)-beta-D-glucosyl-(1&harr,1)-ceramide <=> UDP + H+ + beta-D-galactosyl-(1,4)-N-acetyl-D-galactosaminyl-(1-3)-beta-D-galactosyl-1,4-D-glucosyl-(1&harr,1)-ceramide. EC 2.4.1.275; MetaCyc RXN-12113; also called UDP-galactose:N-acetyl-beta-D-galactosaminyl-(1->3)-beta-D-galactosyl-(1->4)-beta-D-glucosyl-(1&harr,1)-ceramide beta-1,4-galactosyltransferase; beta4Gal-T4
unnamed reaction (rxn41015): Ceramidetrihexoside + UDP-D-galactopyranose <=> UDP + H+ + D-Galactosyl-1,4-N-acetyl-beta-D-glucosaminyl-1,3-beta-D-galactosyl- 1,4-beta-D-glucosylceramide. EC 2.4.1.275; MetaCyc RXN-12229
UDP-glucose:zeaxanthin beta-D-glucosyltransferase (rxn07405): 2 UDP-glucose + Zeaxanthin <=> 2 UDP + 2 H+ + Zeaxanthin diglucoside. EC 2.4.1.276; KEGG R07574; MetaCyc RXN-12230; Rhea 31543, 31544, 31545, 31546; also called crtX (gene name); zeaxanthin glucosyltransferase
zeaxanthin glucosyltransferase (rxn21024): Zeaxanthin + UDP-GLUCOSE <=> UDP + H+ + zeaxanthin-beta-D-glucoside. EC 2.4.1.276; dG'0 -2.1 +/- 0.5 kcal/mol (eQuilibrator); MetaCyc RXN-10672
zeaxanthin glucosyltransferase (rxn21026): Zeaxanthin + UDP-GLUCOSE <=> UDP + H+ + zeaxanthin-beta-D-glucoside. EC 2.4.1.276; dG'0 -2.1 +/- 0.5 kcal/mol (eQuilibrator); MetaCyc RXN-10672; obsolete duplicate of rxn21024
zeaxanthin-beta-D-glucoside glucosyltransferase (rxn21028): zeaxanthin-beta-D-glucoside + UDP-GLUCOSE <=> UDP + H+ + Zeaxanthin diglucoside. EC 2.4.1.276; dG'0 -2.1 +/- 0.5 kcal/mol (eQuilibrator); MetaCyc RXN-10673
zeaxanthin-beta-D-glucoside glucosyltransferase (rxn21030): zeaxanthin-beta-D-glucoside + UDP-GLUCOSE <=> UDP + H+ + Zeaxanthin diglucoside. EC 2.4.1.276; dG'0 -2.1 +/- 0.5 kcal/mol (eQuilibrator); MetaCyc RXN-10673; obsolete duplicate of rxn21028
zeaxanthin glucosyltransferase (rxn22638): Zeaxanthin + 2 UDP-GLUCOSE <=> 2 UDP + 2 H+ + Zeaxanthin diglucoside. EC 2.4.1.276; MetaCyc RXN-12230; also called UDP-glucose:zeaxanthin beta-D-glucosyltransferase; crtX (gene name)
zeaxanthin glucosyltransferase (rxn22639): Zeaxanthin + 2 UDP-GLUCOSE <=> 2 UDP + 2 H+ + Zeaxanthin diglucoside. EC 2.4.1.276; MetaCyc RXN-12230; also called UDP-glucose:zeaxanthin beta-D-glucosyltransferase; crtX (gene name); obsolete duplicate of rxn22638
zeaxanthin glucosyltransferase (rxn37024): UDP-glucose + Zeaxanthin <=> UDP + H+ + zeaxanthin-beta-D-glucoside. EC 2.4.1.276; dG'0 -1.4 +/- 0.6 kcal/mol (eQuilibrator); MetaCyc RXN-10672
zeaxanthin glucosyltransferase (rxn37025): UDP-glucose + Zeaxanthin <=> UDP + H+ + zeaxanthin-beta-D-glucoside. EC 2.4.1.276; dG'0 -1.4 +/- 0.6 kcal/mol (eQuilibrator); MetaCyc RXN-10672; obsolete duplicate of rxn37024
zeaxanthin-beta-D-glucoside glucosyltransferase (rxn37026): UDP-glucose + zeaxanthin-beta-D-glucoside <=> UDP + H+ + Zeaxanthin diglucoside. EC 2.4.1.276; dG'0 -1.4 +/- 0.6 kcal/mol (eQuilibrator); MetaCyc RXN-10673
zeaxanthin-beta-D-glucoside glucosyltransferase (rxn37027): UDP-glucose + zeaxanthin-beta-D-glucoside <=> UDP + H+ + Zeaxanthin diglucoside. EC 2.4.1.276; dG'0 -1.4 +/- 0.6 kcal/mol (eQuilibrator); MetaCyc RXN-10673; obsolete duplicate of rxn37026
zeaxanthin glucosyltransferase (rxn37127): 2 UDP-glucose + Zeaxanthin <=> 2 UDP + 2 H+ + Zeaxanthin diglucoside. EC 2.4.1.276; KEGG R07574; MetaCyc RXN-12230; Rhea 31543, 31544, 31545, 31546; also called UDP-glucose:zeaxanthin beta-D-glucosyltransferase; crtX (gene name); obsolete duplicate of rxn07405
dTDP-3-dimethylamino-3,4,6-trideoxy-alpha-D-glucopyranose:10-deoxymethynolide 3-dimethylamino-4,6-dideoxy-alpha-D-glucosyltransferase (rxn04321): dTDP-D-desosamine + 10-Deoxymethynolide <=> H+ + dTDP + YC-17. EC 2.4.1.277; KEGG R06460; MetaCyc RXN-12807; also called DesVII; glycosyltransferase DesVII
dTDP-3-dimethylamino-3,4,6-trideoxy-alpha-D-glucopyranose:narbonolide 3-dimethylamino-4,6-dideoxy-alpha-D-glucosyltransferase (rxn04322): dTDP-D-desosamine + Narbonolide <=> H+ + dTDP + Narbomycin. EC 2.4.1.277; KEGG R06461
dTDP-3-dimethylamino-3,4,6-trideoxy-alpha-D-glucopyranose:10-deoxymethynolide 3-dimethylamino-4,6-dideoxy-alpha-D-glucosyltransferase (rxn39726): dTDP-alpha-D-desosamine + 10-Deoxymethynolide <=> H+ + dTDP + YC-17. EC 2.4.1.277; dG'0 -4.8 +/- 0.7 kcal/mol (eQuilibrator); KEGG R06460; MetaCyc RXN-12807; Rhea 31627, 31628, 31629, 31630
dTDP-D-desosamine:3-O-mycarosylerythronolide-B 5-O-beta-D-desosaminyltransferase (rxn03820): 3-O-Mycarosylerythronolide B + dTDP-alpha-D-desosamine <=> H+ + dTDP + Erythromycin D. EC 2.4.1.278; dG'0 -4.8 +/- 0.7 kcal/mol (eQuilibrator); KEGG R05531; MetaCyc RXN-12808; Rhea 32091, 32092, 32093, 32094; also called desosaminyl transferase EryCIII
3-O-alpha-D-glucopyranosyl-D-glucopyranose:phosphate beta-D-glucosyltransferase (rxn16781): Phosphate + Nigerose <=> D-Glucose + beta-D-Glucose 1-phosphate. EC 2.4.1.279; dG'0 0.7 +/- 0.0 kcal/mol (openTECR); KEGG R09941; MetaCyc RXN-12958; Rhea 32523, 32524, 32525, 32526
3-O-alpha-D-glucopyranosyl-D-glucopyranose:phosphate beta-D-glucosyltransferase (rxn16782): Phosphate + Nigerose <=> beta-D-Glucose + beta-D-Glucose 1-phosphate. EC 2.4.1.279; dG'0 0.7 +/- 0.0 kcal/mol (openTECR); KEGG R09941
3-O-alpha-D-glucopyranosyl-D-glucopyranose:phosphate beta-D-glucosyltransferase (rxn16783): Phosphate + Nigerose <=> beta-D-Glucose 1-phosphate + alpha-D-Glucose. EC 2.4.1.279; dG'0 0.7 +/- 0.0 kcal/mol (openTECR); KEGG R09941
nigerose phosphorylase (rxn23275): Phosphate + Nigerose <=> beta-D-Glucose 1-phosphate + D-Glucose. EC 2.4.1.279; dG'0 4.2 +/- 0.5 kcal/mol (eQuilibrator); MetaCyc RXN-12958
N,N'-diacetylchitobiose:phosphate N-acetyl-D-glucosaminyltransferase (rxn16784): Phosphate + Chitobiose <=> N-Acetyl-D-glucosamine + N-Acetyl-alpha-D-glucosamine 1-phosphate. EC 2.4.1.280; dG'0 1.5 +/- 0.6 kcal/mol (eQuilibrator); KEGG R09942; MetaCyc RXN-12627; Rhea 32527, 32528, 32529, 32530; also called N,N'-diacetylchitobiose phosphorylase
N,N'-diacetylchitobiose:phosphate N-acetyl-D-glucosaminyltransferase (rxn16785): Phosphate + Chitobiose <=> N-Acetyl-beta-D-glucosamine + N-Acetyl-alpha-D-glucosamine 1-phosphate. EC 2.4.1.280; dG'0 2.1 +/- 0.5 kcal/mol (eQuilibrator); KEGG R09942
N,N'-diacetylchitobiose phosphorylase (rxn23058): Phosphate + Chitobiose <=> N-Acetyl-D-glucosamine + N-Acetyl-alpha-D-glucosamine 1-phosphate. EC 2.4.1.280; dG'0 1.5 +/- 0.6 kcal/mol (eQuilibrator); KEGG R09942; MetaCyc RXN-12627; Rhea 32527, 32528, 32529, 32530; also called N,N'-diacetylchitobiose:phosphate N-acetyl-D-glucosaminyltransferase; obsolete duplicate of rxn16784
4-O-beta-D-mannopyranosyl-D-glucopyranose:phosphate alpha-D-mannosyltransferase (rxn16786): Phosphate + 4-O-beta-D-Mannopyranosyl-D-glucopyranose <=> D-Glucose + D-Mannose1-phosphate. EC 2.4.1.281; dG'0 0.9 +/- 0.1 kcal/mol (openTECR); KEGG R09943; MetaCyc RXN-12977; Rhea 32531, 32532, 32533, 32534
4-O-beta-D-mannopyranosyl-D-glucopyranose:phosphate alpha-D-mannosyltransferase (rxn16787): Phosphate + 4-O-beta-D-Mannopyranosyl-D-glucopyranose <=> beta-D-Glucose + D-Mannose1-phosphate. EC 2.4.1.281; dG'0 0.9 +/- 0.1 kcal/mol (openTECR); KEGG R09943
4-O-beta-D-mannopyranosyl-D-glucopyranose:phosphate alpha-D-mannosyltransferase (rxn16788): Phosphate + 4-O-beta-D-Mannopyranosyl-D-glucopyranose <=> D-Mannose1-phosphate + alpha-D-Glucose. EC 2.4.1.281; dG'0 0.9 +/- 0.1 kcal/mol (openTECR); KEGG R09943
4-O-beta-D-mannosyl-D-glucose phosphorylase (rxn23285): Phosphate + 4-O-beta-D-Mannopyranosyl-D-glucopyranose <=> D-Mannose1-phosphate + D-Glucose. EC 2.4.1.281; dG'0 2.9 +/- 0.8 kcal/mol (eQuilibrator); MetaCyc RXN-12977
UDP-alpha-D-glucose:2',4,4',6'-tetrahydroxychalcone 4'-O-beta-D-glucosyltransferase (rxn39882): UDP-glucose + Isosalipurpol => UDP + H+ + THC 4'-glucoside. EC 2.4.1.286; dG'0 -18.4 +/- 0.5 kcal/mol (eQuilibrator); KEGG R08006; Rhea 34291, 34292, 34293, 34294
unnamed reaction (rxn40864): UDP-glucose + 2 H+ + Apigenin <=> UDP + naringenin chalcone 4'-O-glucoside. EC 2.4.1.286; MetaCyc RXN-8453; not balanced as written (CI:-2)
unnamed reaction (rxn40972): 2 UDP-D-galacto-1,4-furanose + Rha-GlcNAc-P-P-C50 <=> 2 UDP + 2 H+ + beta-D-Galf-(1->5)-beta-D-Galf-Rha-GlcNAc-P-P-C50. EC 2.4.1.287; MetaCyc RXN-13597; Rhea 34379, 34380, 34381, 34382
unnamed reaction (rxn46297): 28 UDP-D-galacto-1,4-furanose + beta-D-Galf-(1->5)-beta-D-Galf-Rha-GlcNAc-P-P-C50 <=> 28 UDP + 28 H+ + (Galf)30-Rha-GlcNAc-P-P-C50. EC 2.4.1.288; MetaCyc RXN-11077
dTDP-6-deoxy-beta-L-mannose:N-acetyl-alpha-D-glucosaminyl-diphospho-trans,octacis-decaprenol 3-alpha-L-rhamnosyltransferase (rxn40062): dTDP-rhamnose + N-Acetyl-alpha-D-glucosaminyl-diphospho-trans,octacis-decaprenol <=> H+ + dTDP + alpha-L-Rhamnopyranosyl-(1->3)-N-acetyl-alpha-D-glucosaminyl-diphospho-trans,octacis-decaprenol. EC 2.4.1.289; dG'0 -4.0 +/- 0.7 kcal/mol (eQuilibrator); KEGG R10175
unnamed reaction (rxn44469): N,N'-diacetylbacillosaminyl-alpha1-diphospho-di-trans,octa-cis-undecaprenol + UDP-GalNAc <=> UDP + H+ + N-acetylgalactosaminyl-alpha1,3-N,N'-diacetylbacillosaminyl-alpha1-diphospho-di-trans,octa-cis-undecaprenol. EC 2.4.1.290; dG'0 -2.1 +/- 0.5 kcal/mol (eQuilibrator); MetaCyc RXN-13274; Rhea 34511, 34512, 34513, 34514
unnamed reaction (rxn42361): N-acetylgalactosaminyl-alpha1,3-N,N'-diacetylbacillosaminyl-alpha1-diphospho-di-trans,octa-cis-undecaprenol + UDP-GalNAc <=> UDP + H+ + (N-acetylgalactosaminyl)2-N,N'-diacetylbacillosaminyl-diphospho-di-trans,octa-cis-undecaprenol. EC 2.4.1.291; dG'0 -2.1 +/- 0.5 kcal/mol (eQuilibrator); MetaCyc RXN-13275; Rhea 34543, 34544, 34545, 34546
(N-acetylgalactosaminyl)5-N,N'-diacetylbacillosaminyl-diphospho-undecaprenol synthase (rxn48088): (N-acetylgalactosaminyl)2-N,N'-diacetylbacillosaminyl-diphospho-di-trans,octa-cis-undecaprenol + 3 UDP-GalNAc <=> 3 UDP + 3 H+ + (N-acetylgalactosaminyl)5-N,N'-diacetylbacillosaminyl-diphospho-di-trans,octa-cis-undecaprenol. EC 2.4.1.292; MetaCyc RXN-13276
UDP-alpha-D-galactose:cyanidin 3-O-galactosyltransferase (rxn40097): UDP-galactose + IdB 1027 <=> UDP + Cyanidin 3-O-galactoside. EC 2.4.1.294; KEGG R10240
unnamed reaction (rxn44151): IdB 1027 + UDP-D-galactopyranose <=> UDP + Cyanidin 3-O-galactoside. EC 2.4.1.294; MetaCyc RXN-13960
UDP-alpha-D-glucose:anthocyanidin-3-O-beta-D-sambubioside 5-O-glucosyltransferase (rxn40114): UDP-glucose + Anthocyanidin 3-O-beta-D-sambubioside <=> UDP + H+ + Anthocyanidin 5-O-beta-D-glucoside 3-O-beta-D-sambubioside. EC 2.4.1.295; KEGG R10265
unnamed reaction (rxn41296): UDP-glucose + Anthocyanidin-3-O-sambubiosides <=> UDP + Anthocyanidin-5-glucoside-3-sambubioside. EC 2.4.1.295; MetaCyc RXN-13963; not balanced as written (MI:O:1/R:-1|CI:-1)
UDP-alpha-D-glucose:anthocyanidin-3-O-[3-O-(4-coumaroyl)-alpha-L-rhamnosyl-(1->6)-beta-D-glucoside] 5-O-beta-D-glucosyltransferase (rxn40113): UDP-glucose + Anthocyanidin 3-O-[2-O-(4-coumaroyl)-alpha-L-rhamnosyl-(1->6)-beta-D-glucoside] <=> UDP + H+ + Anthocyanidin 3-O-[2-O-(4-coumaroyl)-alpha-L-rhamnosyl-(1->6)-beta-D-glucoside] 5-O-beta-D-glucoside. EC 2.4.1.296; KEGG R10264
unnamed reaction (rxn43202): UDP-glucose + Anthocyanidin-coum-rham-D-glucosides <=> UDP + H+ + anthocyanidin-3-coum-rham-gluc-5-gluc. EC 2.4.1.296; MetaCyc RXN-13964
unnamed reaction (rxn45086): UDP-glucose + Anthocyanidin-3-O-beta-D-glucosides <=> UDP + H+ + Anthocyanidin-3-O-sophorosides. EC 2.4.1.297; MetaCyc RXN-13965
1-O-sinapoyl-beta-D-glucose:cyanidin-3-O-beta-D-glucoside 5-O-beta-D-glucosyltransferase (rxn40110): 1-O-Sinapoyl-beta-D-glucose + Cyanidin 3-O-glucoside => H+ + Sinapate + Cyanin. EC 2.4.1.299; KEGG R10261
delphinidin 3-O-glucoside 5-O-glucosyltransferase (vanilloyl-glucose) (rxn43200): Mirtillin + 1-O-Vanilloyl-beta-D-glucose => H+ + Vanillate + Delphin. EC 2.4.1.299; dG'0 -20.9 +/- 0.6 kcal/mol (eQuilibrator); MetaCyc RXN-14441
1-O-vanilloyl-beta-D-glucose:cyanidin-3-O-beta-D-glucoside 7-O-beta-D-glucosyltransferase (rxn40108): Cyanidin 3-O-glucoside + 1-O-Vanilloyl-beta-D-glucose <=> H+ + Vanillate + Cyanidin 3,7-di-O-beta-D-glucoside. EC 2.4.1.300; KEGG R10259; MetaCyc RXN-13969; Rhea 35431, 35432, 35433, 35434
cyanidin 3-O-glucoside 5-O-glucosyltransferase (p-hydroxybenzoate-glucose) (rxn41110): Cyanidin 3-O-glucoside + 1-O-4-hydroxybenzoyl-beta-D-glucose <=> H+ + 4-Hydroxybenzoate + Cyanidin 3,7-di-O-beta-D-glucoside. EC 2.4.1.300; MetaCyc RXN-14434
R06770 (rxn04586): Novobiocic acid + dTDP-5-dimethyl-L-lyxose => H+ + dTDP + Desmethyldescarbamoylnovobiocin. EC 2.4.1.302; dG'0 -21.0 +/- 0.7 kcal/mol (eQuilibrator); KEGG R06770; MetaCyc RXN-14544; Rhea 36695, 36696, 36697, 36698; also called NovM; dTDP-beta-L-noviose:novobiocic acid 7-O-noviosyltransferase
UDP-alpha-D-galactose:N-acetyl-alpha-D-glucosaminyl-diphospho-ditrans,octacis-undecaprenol 3-beta-galactosyltransferase (rxn40230): UDP-galactose + Undecaprenyl diphospho N-acetyl-glucosamine <=> UDP + H+ + beta-D-Gal-(1->3)-alpha-D-GlcNAc-diphospho-ditrans,octacis-undecaprenol. EC 2.4.1.303; dG'0 -0.9 +/- 0.6 kcal/mol (eQuilibrator); KEGG R10432
unnamed reaction (rxn43148): Undecaprenyl diphospho N-acetyl-glucosamine + UDP-D-galactopyranose <=> UDP + H+ + beta-D-Gal-(1->3)-alpha-D-GlcNAc-diphospho-ditrans,octacis-undecaprenol. EC 2.4.1.303; dG'0 -1.5 +/- 0.5 kcal/mol (eQuilibrator); MetaCyc RXN-14558; Rhea 36747, 36748, 36749, 36750
UDP-alpha-D-galactose:N-acetyl-alpha-D-glucosaminyl-diphospho-ditrans,octacis-undecaprenol beta-1,4-galactosyltransferase (rxn40231): UDP-galactose + Undecaprenyl diphospho N-acetyl-glucosamine <=> UDP + H+ + beta-D-Gal-(1->4)-alpha-D-GlcNAc-diphospho-ditrans,octacis-undecaprenol. EC 2.4.1.304; dG'0 -0.9 +/- 0.6 kcal/mol (eQuilibrator); KEGG R10433
unnamed reaction (rxn40777): Undecaprenyl diphospho N-acetyl-glucosamine + UDP-D-galactopyranose <=> UDP + H+ + beta-D-galactosyl-(1->4)-N-acetyl-alpha-D-glucosaminyl-diphospho-ditrans,octacis-undecaprenol. EC 2.4.1.304; dG'0 -1.5 +/- 0.5 kcal/mol (eQuilibrator); MetaCyc RXN-14557
UDP-alpha-D-glucose:N-acetyl-alpha-D-glucosaminyl-diphospho-ditrans,octacis-undecaprenol beta-1,3-glucosyltransferase (rxn40232): UDP-glucose + Undecaprenyl diphospho N-acetyl-glucosamine <=> UDP + H+ + beta-D-Glc-(1->3)-alpha-D-GlcNAc-diphospho-ditrans,octacis-undecaprenol. EC 2.4.1.305; dG'0 -1.4 +/- 0.6 kcal/mol (eQuilibrator); KEGG R10434; Rhea 36755, 36756, 36757, 36758
unnamed reaction (rxn45427): UDP-glucose + Undecaprenyl diphospho N-acetyl-glucosamine <=> UDP + H+ + beta-D-Glc-(1->3)-alpha-D-GlcNAc-diphospho-ditrans,octacis-undecaprenol. EC 2.4.1.305; dG'0 -1.4 +/- 0.6 kcal/mol (eQuilibrator); MetaCyc RXN-14559
UDP-N-acetyl-alpha-D-galactosamine:N-acetyl-alpha-D-galactosaminyl-diphospho-ditrans,octacis-undecaprenol alpha-1,3-N-acetyl-D-galactosyltransferase (rxn40233): UDP-N-acetyl-D-galactosamine + N-Acetyl-alpha-D-galactosaminyl-diphospho-ditrans,octacis-undecaprenol <=> UDP + H+ + alpha-D-GalNAc-(1->3)-alpha-D-GalNAc-diphospho-ditrans,octacis-undecaprenol. EC 2.4.1.306; dG'0 -1.5 +/- 0.5 kcal/mol (eQuilibrator); KEGG R10435
unnamed reaction (rxn42570): N-Acetyl-alpha-D-galactosaminyl-diphospho-ditrans,octacis-undecaprenol + UDP-GalNAc <=> UDP + H+ + alpha-D-GalNAc-(1->3)-alpha-D-GalNAc-diphospho-ditrans,octacis-undecaprenol. EC 2.4.1.306; dG'0 -2.1 +/- 0.5 kcal/mol (eQuilibrator); MetaCyc RXN-14560; Rhea 36759, 36760, 36761, 36762
UDP-alpha-D-galactose:alpha-D-GalNAc-(1->3)-alpha-D-GalNAc-diphospho-ditrans,octacis-undecaprenol beta-1,3-galactosyltransferase (rxn40234): UDP-galactose + alpha-D-GalNAc-(1->3)-alpha-D-GalNAc-diphospho-ditrans,octacis-undecaprenol <=> UDP + H+ + beta-D-Gal-(1->3)-alpha-D-GalNAc-(1->3)-alpha-D-GalNAc-diphospho-ditrans,octacis-undecaprenol. EC 2.4.1.307; dG'0 -0.9 +/- 0.6 kcal/mol (eQuilibrator); KEGG R10436
GDP-beta-L-fucose:beta-D-Gal-(1->3)-alpha-D-GalNAc-(1->3)-alpha-D-GalNAc-diphospho-ditrans,octacis-undecaprenol alpha-1,2-fucosyltransferase (rxn40236): GDP-L-fucose + beta-D-Gal-(1->3)-alpha-D-GalNAc-(1->3)-alpha-D-GalNAc-diphospho-ditrans,octacis-undecaprenol <=> GDP + H+ + alpha-L-Fuc-(1->2)-beta-D-Gal-(1->3)-alpha-D-GalNAc-(1->3)-alpha-D-GalNAc-diphospho-ditrans,octacis-undecaprenol. EC 2.4.1.308; dG'0 -2.1 +/- 0.6 kcal/mol (eQuilibrator); KEGG R10439
unnamed reaction (rxn40627): GDP-beta-L-fucose + beta-D-Gal-(1->3)-alpha-D-GalNAc-(1->3)-alpha-D-GalNAc-diphospho-ditrans,octacis-undecaprenol <=> GDP + H+ + alpha-L-Fuc-(1->2)-beta-D-Gal-(1->3)-alpha-D-GalNAc-(1->3)-alpha-D-GalNAc-diphospho-ditrans,octacis-undecaprenol. EC 2.4.1.308; dG'0 -2.1 +/- 0.6 kcal/mol (eQuilibrator); MetaCyc RXN-14562; Rhea 36771, 36772, 36773, 36774
UDP-alpha-D-galactose:alpha-L-Fuc-(1->2)-beta-D-Gal-(1->3)-alpha-D-GalNAc-(1->3)-alpha-D-GalNAc-diphospho-ditrans,octacis-undecaprenol alpha-1,3-galactosyltransferase (rxn40237): UDP + H+ + alpha-D-Gal-(1->3)-(alpha-L-Fuc-(1->2))-beta-D-Gal-(1->3)-alpha-D-GalNAc-(1->3)-alpha-D-GalNAc-diphospho-ditrans,octacis-undecaprenol => UDP-galactose + alpha-L-Fuc-(1->2)-beta-D-Gal-(1->3)-alpha-D-GalNAc-(1->3)-alpha-D-GalNAc-diphospho-ditrans,octacis-undecaprenol. EC 2.4.1.309; KEGG R10440
unnamed reaction (rxn47081): UDP-D-galactopyranose + alpha-L-Fuc-(1->2)-beta-D-Gal-(1->3)-alpha-D-GalNAc-(1->3)-alpha-D-GalNAc-diphospho-ditrans,octacis-undecaprenol <=> UDP + H+ + alpha-D-Gal-(1->3)-(alpha-L-Fuc-(1->2))-beta-D-Gal-(1->3)-alpha-D-GalNAc-(1->3)-alpha-D-GalNAc-diphospho-ditrans,octacis-undecaprenol. EC 2.4.1.309; MetaCyc RXN-14563; Rhea 36775, 36776, 36777, 36778
UDP-alpha-D-glucose:vancomycin aglycone 48-O-beta-glucosyltransferase (rxn40348): UDP-glucose + Vancomycin aglycone <=> UDP + H+ + Desvancosaminyl-vancomycin. EC 2.4.1.310; KEGG R10594; Rhea 38587, 38588, 38589, 38590
unnamed reaction (rxn45415): UDP-glucose + aglucovancomycin B <=> UDP + H+ + devancosaminyl-vancomycin. EC 2.4.1.310; MetaCyc RXN-14837
dTDP-L-4-epi-vancosamine:desvancosaminyl-vancomycin vancosaminyltransferase (rxn40349): dTDP-L-epivancosamine + Desvancosaminyl-vancomycin <=> H+ + dTDP + Chloroorienticin B. EC 2.4.1.311; KEGG R10595; Rhea 38591, 38592, 38593, 38594
unnamed reaction (rxn43059): dTDP-L-epivancosamine + devancosaminyl-vancomycin <=> H+ + dTDP + 4-epi-balhimycin. EC 2.4.1.311; MetaCyc RXN-14838
UDP-N-acetyl-alpha-D-glucosamine:alpha-D-mannosyl-threonyl-[protein] 4-beta-N-acetyl-D-glucosaminyltransferase (rxn40350): UDP-N-acetylglucosamine + 3-O-(alpha-D-Mannosyl)-L-threonyl-[protein] <=> UDP + H+ + 3-O-[N-Acetyl-beta-D-glucosaminyl-(1->4)-alpha-D-mannosyl]-L-threonyl-[protein]. EC 2.4.1.312; KEGG R10596; Rhea 37663, 37664, 37665, 37666
unnamed reaction (rxn44611): UDP-N-acetylglucosamine + O-D-MANNOSYL-PROTEIN <=> UDP + H+ + bGlucNAc-14-Man-R. EC 2.4.1.312; MetaCyc RXN-19399
UDP-N-acetyl-alpha-D-galactosamine:N-acetyl-beta-D-glucosaminyl-(1->4)-alpha-D-mannosyl-threonyl-[protein] 3-beta-N-acetyl-D-galactosaminyltransferase (rxn40369): UDP-N-acetyl-D-galactosamine + 3-O-[N-Acetyl-beta-D-glucosaminyl-(1->4)-alpha-D-mannosyl]-L-threonyl-[protein] <=> UDP + H+ + 3-O-[N-Acetyl-beta-D-galactosaminyl-(1->3)-N-acetyl-beta-D-glucosaminyl-(1->4)-alpha-D-mannosyl]-L-threonyl-[protein]. EC 2.4.1.313; KEGG R10620
unnamed reaction (rxn43546): UDP-GalNAc + bGlucNAc-14-Man-R <=> UDP + H+. EC 2.4.1.313; MetaCyc RXN-19398; not balanced as written (MI:C:-25/H:-41/N:-3/O:-17/R:-3|CI:-1)
UDP-glucose:ginsenoside-Rd beta-1,6-glucosyltransferase (rxn40357): UDP-glucose + Ginsenoside Rd <=> UDP + H+ + Ginsenoside Rb1. EC 2.4.1.314; dG'0 -3.0 +/- 0.6 kcal/mol (eQuilibrator); KEGG R10607
R06450 (rxn04311): dTDP-D-mycaminose + Tylactone <=> H+ + dTDP + 5-O-beta-D-Mycaminosyltylactone. EC 2.4.1.316; dG'0 -4.7 +/- 0.7 kcal/mol (eQuilibrator); KEGG R06450; MetaCyc RXN-15063; Rhea 21468, 21469, 21470, 21471; also called dTDP-alpha-D-mycaminose:tylactone 5-O-beta-D-mycaminosyltransferase
R06451 (rxn04312): dTDP-6-deoxy-D-allose + 5-O-beta-D-Mycaminosyltylonolide <=> H+ + dTDP + Demethyllactenocin. EC 2.4.1.317; dG'0 -5.5 +/- 0.7 kcal/mol (eQuilibrator); KEGG R06451; MetaCyc RXN-15059; also called dTDP-6-deoxy-alpha-D-allose:5-O-beta-D-mycaminosyltylonolide 23-O-6-deoxy-alpha-D-allosyltransferase
dTDP-L-mycarose:demethyllactenocin 4'-O-alpha-mycarosyltransferase (rxn14324): dTDP-beta-L-mycarose + Demethyllactenocin <=> H+ + dTDP + Demethylmacrocin. EC 2.4.1.318; dG'0 -4.0 +/- 0.7 kcal/mol (eQuilibrator); KEGG R06452; MetaCyc RXN-15058
unnamed reaction (rxn40911): Phosphate => D-Mannose1-phosphate. EC 2.4.1.319, 2.4.1.340; dG'0 -63.2 +/- 1.7 kcal/mol (dGPredictor); not balanced as written (MI:C:6/H:10/O:5)
unnamed reaction (rxn46890): Phosphate + 4-O-beta-D-mannopyranosyl-N-acetyl-D-glucosamine <=> N-Acetyl-D-glucosamine + D-Mannose1-phosphate. EC 2.4.1.320; MetaCyc RXN-15203; Rhea 13145, 13146, 13147, 13148
unnamed reaction (rxn43135): Phosphate + 4-O-beta-D-glucopyranosyl-D-gluconate <=> Glucose-1-phosphate + GLCN. EC 2.4.1.321; MetaCyc RXN-15204; Rhea 11564, 11565, 11566, 11567
unnamed reaction (rxn43141): dTDP-L-vancosamine + devancosaminyl-vancomycin <=> H+ + dTDP + Vancomycin. EC 2.4.1.322; MetaCyc RXN-15235
unnamed reaction (rxn42611): UDP-glucose + 7-Deoxyloganetin <=> UDP + H+ + Deoxyloganin. EC 2.4.1.324; dG'0 -1.4 +/- 0.6 kcal/mol (eQuilibrator); MetaCyc RXN-15236; Rhea 39899, 39900, 39901, 39902
unnamed reaction (rxn47869): Phosphate + 6-Phosphosucrose <=> Glucose-1-phosphate + beta-D-Fructose 6-phosphate. EC 2.4.1.329; dG'0 -1.8 +/- 0.6 kcal/mol (eQuilibrator); MetaCyc RXN-15605; Rhea 38863, 38864, 38865, 38866
unnamed reaction (rxn42986): dTDP-rhamnose + 8-Demethyltetracenomycin C => H+ + dTDP + 8-demethyl-8-alpha-L-rhamnosyl-tetracenomycin C. EC 2.4.1.331; dG'0 -21.0 +/- 0.7 kcal/mol (eQuilibrator); MetaCyc RXN-15406; Rhea 42848, 42849, 42850, 42851
unnamed reaction (rxn41375): Phosphate + 2-(alpha-D-glucopyranosyl)glycerol <=> Glycerol + beta-D-Glucose 1-phosphate. EC 2.4.1.332; dG'0 1.6 +/- 0.7 kcal/mol (eQuilibrator); MetaCyc RXN-15619; Rhea 43060, 43061, 43062, 43063
unnamed reaction (rxn45109): Phosphate => beta-D-Glucose 1-phosphate. EC 2.4.1.334; MetaCyc RXN-15697; not balanced as written (MI:C:6/H:10/O:5)
unnamed reaction (rxn41972): UDP-2,3-diacetamido-2,3-dideoxy-alpha-D-glucuronate + N-acetyl-alpha-D-glucosaminyl-(C55 omega-saturated dolichyl phosphate) <=> UDP + H+ + 2,3-diacetamido-2,3-dideoxy-beta-D-uronateglucosyl-(1->3)-N-acetyl-alpha-D-glucosaminyl-(C55 omega-saturated dolichyl phosphate). EC 2.4.1.335; dG'0 -1.7 +/- 0.5 kcal/mol (eQuilibrator); MetaCyc RXN-16570
unnamed reaction (rxn41394): UDP-glucose + 1,2-Diacyl-sn-glycerol <=> UDP + H+ + 1,2-Diacyl-3-O-(alpha-D-glucopyranosyl)-sn-glycerol. EC 2.4.1.337; MetaCyc 2.4.1.157-RXN
RXN-9148.c.metaexp.CPD-12575 (rxn37406): UDP-glucose + validoxylamine A <=> UDP + Valimon. EC 2.4.1.338; MetaCyc RXN-9148; Rhea 49388, 49389, 49390, 49391
unnamed reaction (rxn43231): Phosphate + CPD-18909 <=> D-Mannose + D-Mannose1-phosphate. EC 2.4.1.339; MetaCyc RXN-17501; Rhea 49404, 49405, 49406, 49407
unnamed reaction (rxn41117): GDP + alpha-L-colitosyl-[1->2]-beta-D-galactosyl-[1->3]-N-acetyl-beta-D-glucosaminyl-[1->3]-alpha-D-galactosyl-[1->3]-N-acetyl-D-galactosamine => GDP-L-colitose + beta-D-galactosyl-[1->3]-N-acetyl-beta-D-glucosaminyl-[1->3]-alpha-D-galactosyl-[1->3]-N-acetyl-D-galactosamine. EC 2.4.1.341; MetaCyc RXN-17515; not balanced as written (MI:C:-55/H:-89/O:-6/P:-2|CI:1)
unnamed reaction (rxn41609): Glucose-1-phosphate + ADPglucose <=> ADP + H+ + alpha-Maltose 1-phosphate. EC 2.4.1.342; dG'0 -1.1 +/- 1.8 kcal/mol (dGPredictor); MetaCyc RXN-18305; Rhea 50692, 50693, 50694, 50695
unnamed reaction (rxn44076): Undecaprenyl diphospho N-acetyl-glucosamine + UDP-D-galactopyranose <=> UDP + H+ + alpha-D-Gal-(1->3)-alpha-D-GlcNAc-diphospho-ditrans,octacis-undecaprenol. EC 2.4.1.343; dG'0 -1.5 +/- 0.5 kcal/mol (eQuilibrator); MetaCyc RXN-18119; Rhea 50620, 50621, 50622, 50623
unnamed reaction (rxn44114): GDP-beta-L-fucose + CPD-8594 <=> GDP + H+ + Antigen-Ley. EC 2.4.1.344; MetaCyc RXN-18263
unnamed reaction (rxn40686): GDP-mannose + L-1-phosphatidyl-inositols <=> GDP + H+ + 1-phosphatidyl-myo-inositol 2-mannose. EC 2.4.1.345; MetaCyc 2.4.1.57-RXN; Rhea 47368, 47369, 47370, 47371
unnamed reaction (rxn43234): GDP-mannose + 1-phosphatidyl-myo-inositol 2-mannose <=> GDP + H+ + CPD-19886. EC 2.4.1.346; MetaCyc RXN-18607; Rhea 52440, 52441, 52442, 52443
unnamed reaction (rxn44329): D-glucose-6-phosphate + ADPglucose <=> ADP + H+ + Trehalose 6-phosphate. EC 2.4.1.347; dG'0 -1.0 +/- 0.6 kcal/mol (eQuilibrator); MetaCyc RXN-761; Rhea 53880, 53881, 53882, 53883
unnamed reaction (rxn40767): GDP-mannose + Undecaprenyl diphospho N-acetyl-glucosamine <=> GDP + H+ + Man-GlcNAc-PP-undecaprenol. EC 2.4.1.348; MetaCyc RXN-18771; Rhea 53316, 53317, 53318, 53319
unnamed reaction (rxn42607): GDP-mannose + Man-GlcNAc-PP-undecaprenol <=> GDP + H+ + Man2-GlcNAc-PP-undecaprenol. EC 2.4.1.349; MetaCyc RXN-18772
unnamed reaction (rxn46264): UDP-glucose + (23R)-cucurbit-5-ene-3beta,11alpha,23,25-tetraol <=> UDP + H+ + mogroside IE. EC 2.4.1.350; dG'0 -1.4 +/- 0.6 kcal/mol (eQuilibrator); MetaCyc RXN-18997; Rhea 52044, 52045, 52046, 52047
unnamed reaction (rxn46769): UDP-L-rhamnose + D-galacturonate-rhamnogalacturonan <=> UDP + L-Rhamnose-rhamnogalacturonan. EC 2.4.1.351; MetaCyc RXN-18750; not balanced as written (MI:C:-6/H:-8/O:-6)
unnamed reaction (rxn40579): Phosphate + 2-O-(alpha-D-Glucopyranosyl)-D-glycerate <=> Glucose-1-phosphate + Glycerate. EC 2.4.1.352; dG'0 1.9 +/- 0.5 kcal/mol (eQuilibrator); MetaCyc RXN-18999; Rhea 55268, 55269, 55270, 55271
unnamed reaction (rxn44523): sordaricin + GDP-6-deoxy-alpha-D-altrose <=> GDP + H+ + 4'-O-demethylsordarin. EC 2.4.1.353; MetaCyc RXN-18996
UDP-D-glucose:(R)-mandelonitrile beta-D-glucosyltransferase (rxn40386): UDP-glucose + Mandelonitrile <=> UDP + H+ + (R)-Prunasin. EC 2.4.1.354; dG'0 -2.0 +/- 0.6 kcal/mol (eQuilibrator); KEGG R10638; MetaCyc RXN-18095; Rhea 55984, 55985, 55986, 55987
unnamed reaction (rxn41677): UDP-N-acetylglucosamine + CPD-19793 <=> UDP + H+ + CPD-19311. EC 2.4.1.355; MetaCyc RXN-18020
unnamed reaction (rxn41083): UDPglucuronate + beta-D-glucosyl-(C55 omega-saturated dolichyl phosphate) <=> UDP + H+ + beta-D-GlcA-(1->4)-beta-D-Glc-DolP. EC 2.4.1.356; dG'0 -0.9 +/- 0.6 kcal/mol (eQuilibrator); MetaCyc RXN-16599
RXN-11465.c.metaexp.CPD-12575 (rxn37075): UDP-glucose + Phloretin => UDP + H+ + Phlorizin. EC 2.4.1.357; dG'0 -18.5 +/- 0.5 kcal/mol (eQuilibrator); MetaCyc RXN-11465; Rhea 51576, 51577, 51578, 51579
unnamed reaction (rxn40924): UDP-glucose + CPD-19786 <=> UDP + H+ + 2-acylphloroglucinol-2-glucosides. EC 2.4.1.358; MetaCyc RXN-18606; Rhea 56072, 56073, 56074, 56075